An enzyme

[Reaction]
* a primary alcohol + 2 ferricytochrome cL = an aldehyde + 2 ferrocytochrome cL + 2 H+

[Reactions in KEGG]
* Methanol + 2 Ferricytochrome cL <=> Formaldehyde + 2 Ferrocytochrome cL + 2 H+ (R01146)
* Ethanol + 2 Ferricytochrome cL <=> Acetaldehyde + 2 Ferrocytochrome cL + 2 H+ (R09127)
* 2-Chloroethanol + 2 Ferricytochrome cL <=> Chloroacetaldehyde + 2 Ferrocytochrome cL + 2 H+ (R09128)
* Primary alcohol + 2 Ferricytochrome cL <=> Aldehyde + 2 Ferrocytochrome cL + 2 H+ (R10713)

[Substrates]
* primary alcohol; ferricytochrome cL

[Products]
* aldehyde; ferrocytochrome cL; H+

[Pathways]
* Glycolysis / Gluconeogenesis (map00010)
* Pyruvate metabolism (map00620)
* Chloroalkane and chloroalkene degradation (map00625)
* Methane metabolism (map00680)
* Metabolic pathways (map01100)
* Biosynthesis of secondary metabolites (map01110)
* Microbial metabolism in diverse environments (map01120)

The enzyme described above: methanol dehydrogenase (cytochrome c)
EC 1.1.2.7
Class: Oxidoreductases > Acting on the CH-OH group of donors > With a cytochrome as acceptor
Systematic name: methanol:cytochrome c oxidoreductase
Also called: methanol dehydrogenase; MDH (ambiguous)

[Comment]
* A periplasmic quinoprotein alcohol dehydrogenase that only occurs in methylotrophic bacteria. It uses the novel specific cytochrome cL as acceptor. Acts on a wide range of primary alcohols, including ethanol, duodecanol, chloroethanol, cinnamyl alcohol, and also formaldehyde. Activity is stimulated by ammonia or methylamine. It is usually assayed with phenazine methosulfate. Like all other quinoprotein alcohol dehydrogenases it has an 8-bladed 'propeller' structure, a calcium ion bound to the PQQ in the active site and an unusual disulfide ring structure in close proximity to the PQQ. It differs from EC 1.1.2.8, alcohol dehydrogenase (cytochrome c), in having a high affinity for methanol and in having a second essential small subunit (no known function).

[Orthologs]
* methanol dehydrogenase (cytochrome c) subunit 1 (mdh1, mxaF, K14028)
* methanol dehydrogenase (cytochrome c) subunit 2 (mdh2, mxaI, K14029)

[History]
* EC 1.1.2.7 created 1972 as EC 1.1.99.8, modified 1982, part transferred 2010 to EC 1.1.2.7

[References]
* Anthony C and Zatman LJ. The microbial oxidation of methanol. 2. The methanol-oxidizing enzyme of Pseudomonas sp. M 27. Biochem J 92:614-21 (1964) PMID:4378696
* Anthony C and Zatman LJ. The microbial oxidation of methanol. The prosthetic group of the alcohol dehydrogenase of Pseudomonas sp. M27: a new oxidoreductase prosthetic group. Biochem J 104:960-9 (1967) PMID:6049934
* Duine JA et al. Structure and activity of the prosthetic group of methanol dehydrogenase. Eur J Biochem 108:187-92 (1980) PMID:6250827
* Salisbury SA et al. A novel coenzyme from bacterial primary alcohol dehydrogenases. Nature 280:843-4 (1979) PMID:471057
* Cox JM et al. The interaction of methanol dehydrogenase and its electron acceptor, cytochrome cL in methylotrophic bacteria. Biochim Biophys Acta 1119:97-106 (1992) PMID:1311606
* Blake CC et al. The active site of methanol dehydrogenase contains a disulphide bridge between adjacent cysteine residues. Nat Struct Biol 1:102-5 (1994) PMID:7656012
* Xia ZX et al. Detailed active site configuration of a new crystal form of methanol dehydrogenase from Methylophilus W3A1 at 1.9 A resolution. Biochemistry 38:1214-20 (1999) PMID:9930981
* Afolabi PR et al. Site-directed mutagenesis and X-ray crystallography of the PQQ-containing quinoprotein methanol dehydrogenase and its electron acceptor, cytochrome c(L). Biochemistry 40:9799-809 (2001) PMID:11502173
* Anthony C and Williams P. The structure and mechanism of methanol dehydrogenase. Biochim Biophys Acta 1647:18-23 (2003) PMID:12686102
* Williams PA et al. The atomic resolution structure of methanol dehydrogenase from Methylobacterium extorquens. Acta Crystallogr D Biol Crystallogr 61:75-9 (2005) PMID:15608378
